EC 3.6.1.61: diadenosine hexaphosphate hydrolase (ATP-forming)

Class: Hydrolases (EC 3.-.-.-) > Acting on acid anhydrides (EC 3.6.-.-) > In phosphorus-containing anhydrides (EC 3.6.1.-)
Reaction catalysed:
- P(1),P(6)-bis(5'-adenosyl) hexaphosphate + H2O = 2 ATP + 2 H(+)
- P(1),P(5)-bis(5'-adenosyl) pentaphosphate + H2O = ADP + ATP + 2 H(+)
- P(1),P(4)-bis(5'-adenosyl) tetraphosphate + H2O = AMP + ATP + 2 H(+)
Rhea reactions: P(1),P(5)-bis(5'-adenosyl) pentaphosphate + H2O = ADP + ATP + 2 H(+) (RHEA:30527); P(1),P(4)-bis(5'-adenosyl) tetraphosphate + H2O = AMP + ATP + 2 H(+) (RHEA:32039); P(1),P(6)-bis(5'-adenosyl) hexaphosphate + H2O = 2 ATP + 2 H(+) (RHEA:32043)
Comments:
- The enzyme hydrolyzes P(1),P(4)-bis(5-guanosyl) tetraphosphate very slowly (cf. EC 3.6.1.17).
Cofactors recorded on its proteins: Mg(2+) (11), Mn(2+) (8), Zn(2+) (4)

Swiss-Prot proteins (11 in 8 organisms):
- Bos taurus (Bovine): NUDT3 (A2VE79)
- Deinococcus radiodurans (strain ATCC 13939 / DSM 20539 / JCM 16871 / CCUG 27074 / LMG 4051 / NBRC 15346 / NCIMB 9279 / VKM B-1422 / R1): DR_1025 (Q9RVK2)
- Homo sapiens (Human): NUDT3 (O95989), NUDT4 (Q9NZJ9)
- Mus musculus (Mouse): Nudt3 (Q9JI46), Nudt4 (Q8R2U6)
- Mycolicibacterium smegmatis (strain ATCC 700084 / mc(2)155) (Mycobacterium smegmatis): mutT1 (A0QUZ2)
- Pongo abelii (Sumatran orangutan) (Pongo pygmaeus abelii): NUDT4 (Q5RAF0)
- Rattus norvegicus (Rat): Nudt3 (Q566C7), Nudt4 (Q99MY2)
- Thermus thermophilus: ndx1 (Q75UV1)
